# Flavylium cation
KEGG compound C22578
Also called: Flavylium; 2-Phenylbenzopyrylium; Flavylium ion; 2-Phenylchromenylium

Properties:
Formula: C15H11O
Exact mass: 207.0810
Mol weight: 207.25

Comment:
Core structure of Anthocyanidins and anthocyanins.

Cross-references:
PubChem: 497619937
NIKKAJI: J101.736E
